A KEGG ortholog group

Reactions catalysed:
3'-Phosphoadenylyl sulfate + 12-Hydroxyjasmonate <=> Adenosine 3',5'-bisphosphate + 12-Sulfooxyjasmonate (R11796)

Functional classification:
KEGG Orthology (KO) > Not Included in Pathway or Brite > Unclassified: metabolism > Enzymes with EC numbers
Enzymes > 2. Transferases > 2.8  Transferring sulfur-containing groups > 2.8.2  Sulfotransferases > 2.8.2.39  this ortholog

This ortholog is hydroxyjasmonate sulfotransferase.
KEGG ortholog K22312
Symbol: ST2A, SOT15
EC: 2.8.2.39

Genes in model organisms:
Arabidopsis thaliana (thale cress): ST2B, ST2A
Oryza sativa japonica (Japanese rice): 4343853

Cross-references:
GO: 0080131

References:
Gidda SK et al. Biochemical and molecular characterization of a hydroxyjasmonate sulfotransferase from Arabidopsis thaliana. J Biol Chem 278:17895-900 (2003) doi:10.1074/jbc.M211943200
